galactosyl-(glucosyl)3-(heptosyl)3-Kdo2-lipid A-bisphosphate (cpd26544) in ModelSEED biochemistry

formula C155H270N2O83P4, charge -10, mass 3622.0; SMILES CCCCCCCCCCCCCC(=O)O[C@H](CCCCCCCCCCC)CC(=O)O[C@@H]1[C@@H](NC(=O)C[C@@H](CCCCCCCCCCC)OC(=O)CCCCCCCCCCC)[C@H](OC[C@H]2O[C@H](OP(=O)([O-])[O-])[C@H](NC(=O)C[C@H](O)CCCCCCCCCCC)[C@@H](OC(=O)C[C@H](O)CCCCCCCCCCC)[C@@H]2O)O[C@H](CO[C@]2(C(=O)[O-])C[C@@H](O[C@]3(C(=O)[O-])C[C@@H](O)[C@@H](O)[C@@H]([C@H](O)CO)O3)[C@@H](O[C@H]3O[C@H]([C@@H](O)CO)[C@@H](OP(=O)([O-])[O-])[C@H](O[C@@H]4O[C@H]([C@H](O)CO[C@H]5O[C@H]([C@@H](O)CO)[C@@H](O)[C@H](O)[C@@H]5O)[C@@H](OP(=O)([O-])[O-])[C@H](O[C@H]5O[C@H](CO[C@H]6O[C@H](CO)[C@H](O)[C@H](O)[C@H]6O)[C@@H](O)[C@H](O[C@H]6O[C@H](CO)[C@@H](O)[C@H](O)[C@H]6O[C@H]6O[C@H](CO)[C@@H](O)[C@H](O)[C@H]6O)[C@H]5O)[C@@H]4O)[C@@H]3O)[C@@H]([C@H](O)CO)O2)[C@H]1OP(=O)([O-])[O-]; InChIKey DNFPUONWCBGXPM-XPYORZHASA-D

Synonyms: Rb1 LPS; galactosyl-(glucosyl)3-(heptosyl)3-Kdo2-lipid A-bisphosphate (E. coli)

MetaCyc CPD0-938

Formed in:
- galactosyl-(glucosyl)2-(heptosyl)3-Kdo2-lipid A-bisphosphate + UDP-GLUCOSE <=> UDP + H+ + galactosyl-(glucosyl)3-(heptosyl)3-Kdo2-lipid A-bisphosphate (rxn26115, EC 2.4.1.58)
- UDP-glucose + galactosyl-(glucosyl)2-(heptosyl)3-Kdo2-lipid A-bisphosphate <=> UDP + H+ + galactosyl-(glucosyl)3-(heptosyl)3-Kdo2-lipid A-bisphosphate (rxn37438, EC 2.4.1.58)
Consumed in:
- ADP-L-glycero-D-manno-heptose + galactosyl-(glucosyl)3-(heptosyl)3-Kdo2-lipid A-bisphosphate => ADP + lipid A-core (rxn26117, EC 2.4.-.-)
- ADP-L-glycero-D-manno-heptose + galactosyl-(glucosyl)3-(heptosyl)3-Kdo2-lipid A-bisphosphate <=> ADP + H+ + core oligosaccharide-lipid A (E. coli K-12 core type) (no GlcNAc) (rxn42298, EC 2.4.1.M47)